Ortholog: myotilin
KEGG ortholog K19875
Symbol: MYOT

Pathways:
  Cytoskeleton in muscle cells (map04820)

Diseases:
  Myofibrillar myopathies (H00595)
  Spheroid body myopathy (H01291)

Functional classification:
  KEGG Orthology (KO) > Brite Hierarchies > Protein families: genetic information processing > Membrane trafficking
  KEGG Orthology (KO) > Brite Hierarchies > Protein families: signaling and cellular processes > Cytoskeleton proteins
  Membrane trafficking > Others > Actin-binding proteins > Others
  Cytoskeleton proteins > Eukaryotic cytoskeleton proteins > Actin filaments / Microfilaments > Actin-binding proteins > Cross-linking proteins

Genes in model organisms:
  Homo sapiens (human): MYOT
  Mus musculus (house mouse): Myot
  Rattus norvegicus (rat): Myot
  Danio rerio (zebrafish): myot

Cross-references:
  GO: 0008307

References:
  Salmikangas P et al. Myotilin, the limb-girdle muscular dystrophy 1A (LGMD1A) protein, cross-links actin filaments and controls sarcomere assembly. Hum Mol Genet 12:189-203 (2003) PMID:12499399
